perfluoroheptanesulfonic acid
Danio rerio, Comparative Toxicogenomics Database, MeSH C000720115

Perfluoroheptanesulfonic acid results in increased expression of mRNA:
- ankrd9, dhrs13a.2, hspb9, klf3, nocta, nr4a1, prkg1b, stx11b.1, tcap, tob1a, tob1b (PMID 39104825)

Perfluoroheptanesulfonic acid results in decreased expression of mRNA:
- trim63a (PMID 39104825)

Effects on cell and tissue processes:
- [perfluoroheptanesulfonic acid affects embryo development] which affects anatomical structure development, in Embryo, Nonmammalian, Eye (PMID 39104825)
- [perfluoroheptanesulfonic acid affects embryo development] which affects anatomical structure development, in Embryo, Nonmammalian, Heart (PMID 39104825)
- [perfluoroheptanesulfonic acid affects embryo development] which affects anatomical structure development, in Embryo, Nonmammalian, Yolk Sac (PMID 39104825)
- [perfluoroheptanesulfonic acid affects embryo development] which affects anatomical structure development, in Embryo, Nonmammalian, Brain (PMID 39104825)
- [perfluoroheptanesulfonic acid affects embryo development] which affects caudal fin development, in Embryo, Nonmammalian, Animal Fins (PMID 39104825)
- perfluoroheptanesulfonic acid affects embryo development, in Embryo, Nonmammalian (PMID 39104825)
- [perfluoroheptanesulfonic acid affects embryo development] which affects skeletal system development, in Embryo, Nonmammalian (PMID 39104825)
